Pathway figure: Working model of chloroplast photorelocation movements
Paper: Two Coiled-Coil Proteins, WEB1 and PMI2, Suppress the Signaling Pathway of Chloroplast Accumulation Response that Is Mediated by Two Phototropin-Interacting Proteins, RPT2 and NCH1, in Seed Plants. Noriyuki Suetsugu, et al. Int J Mol Sci. 2017 Jul;18(7):1469. PMC5535960, F2

Caption: Working model of chloroplast photorelocation movements. The photoreceptors phot1 and phot2 mediate the accumulation response under a low light condition through RPT2 and NCH1. RPT2 and NCH1 might regulate both JAC1-dependent and -independent (X) pathways. The signaling pathway by RPT2/NCH1 and JAC1 suppresses that of the avoidance response under a low light condition. Under the high light condition, the WEB1/PMI2 complex suppresses the signaling pathway for the accumulation response that is regulated by RPT2/NCH1 and JAC1 through an unknown mechanism, resulting in the efficient induction of the avoidance response mediated by phot2. Gray arrows indicate the suppressed signaling pathways. Black arrows indicate the activated signaling pathways.
